Pathway: molybdopterin biosynthesis
Organism: Thermodesulfovibrio yellowstonii (strain ATCC 51303 / DSM 11347 / YP87)

Class: Cofactor biosynthesis

Member: GTP 3',8-cyclase, gene moaA (THEYE_A2096), UniProt B5YJ09, EC 4.1.99.22
  GTP + AH2 + S-adenosyl-L-methionine = (8S)-3',8-cyclo-7,8-dihydroguanosine 5'-triphosphate + 5'-deoxyadenosine + L-methionine + A + H(+) [RHEA:49576]
  Cofactors: [4Fe-4S] cluster
  Evidence for the pathway: by sequence model
